Merged network showing the interplay between IL6-mediated signaling and interaction, binding, and adhesion of endothelial cells
Global Transcriptional Profiling Reveals Novel Autocrine Functions of Interleukin 6 in Human Vascular Endothelial Cells. Liza U. Ljungberg, et al. Mediators Inflamm. 2020;2020:4623107. PMC7204122, F8

Merged network showing the interplay between IL6-mediated signaling and interaction, binding, and adhesion of endothelial cells. Using Ingenuity Pathway Analysis (IPA), a merged network was generated by connecting genes known to be central for IL6-mediated signaling (IL6, IL6R, IL6ST, STAT3, JAK1, JAK2, and SOCS3) with 42 differentially regulated genes extracted from the enriched functions related to binding, adhesion, and interaction of endothelial cells which were predicted to be activated by IL6 knockdown. Downregulated genes are indicated in green while upregulated genes are indicated in red using a fold change of 1.5 and Benjamini-Hochberg's estimated false discovery rate < 0.05. Grey symbols indicate expressed genes which were not differentially regulated after IL6 knockdown, while white symbols indicate nonexpressed genes. Purple lines indicate the interaction between genes known to be central for IL6 signaling.

Possible Homo sapiens genes, matched automatically to the figure's text: SELL, ERG, BGN, CD81, PTPN11, SELE, KIT, PLAUR, CXCL12, CCR2, NFKB2, CDK9, LGALS8, KDR, ITGA4, JAK2, PPARG, E2F1, CD44, SOCS3, EGFR, ATF2, STAT3, VWF, JUN, AR, MYC, FOS, PGR, CDH2, SPARC, ALCAM
